Pathway: pyridoxal 5'-phosphate biosynthesis
Organism: Thermoanaerobacter sp. (strain X514)

Class: Cofactor biosynthesis

Member: Pyridoxal 5'-phosphate synthase subunit PdxS, gene pdxS (Teth514_2241), UniProt B0K4N7, EC 4.3.3.6
  aldehydo-D-ribose 5-phosphate + D-glyceraldehyde 3-phosphate + L-glutamine = pyridoxal 5'-phosphate + L-glutamate + phosphate + 3 H2O + H(+) [RHEA:31507]
  Function: Catalyzes the formation of pyridoxal 5'-phosphate from ribose 5-phosphate (RBP), glyceraldehyde 3-phosphate (G3P) and ammonia. The ammonia is provided by the PdxT subunit. Can also use ribulose 5-phosphate and dihydroxyacetone phosphate as substrates, resulting from enzyme-catalyzed isomerization of RBP and G3P, respectively.
  Evidence for the pathway: by sequence model
Member: Pyridoxal 5'-phosphate synthase subunit PdxT, gene pdxT (Teth514_2240), UniProt B0K4N6, EC 4.3.3.6, 3.5.1.2
  aldehydo-D-ribose 5-phosphate + D-glyceraldehyde 3-phosphate + L-glutamine = pyridoxal 5'-phosphate + L-glutamate + phosphate + 3 H2O + H(+) [RHEA:31507]
  L-glutamine + H2O = L-glutamate + NH4(+) [RHEA:15889]
  Function: Catalyzes the hydrolysis of glutamine to glutamate and ammonia as part of the biosynthesis of pyridoxal 5'-phosphate. The resulting ammonia molecule is channeled to the active site of PdxS.
  Evidence for the pathway: by sequence model
